Pathway: pentose and glucuronate interconversion
Organism: Rhizorhabdus wittichii (strain DSM 6014 / CCUG 31198 / JCM 15750 / NBRC 105917 / EY 4224 / RW1) (Sphingomonas wittichii)

Class: Carbohydrate metabolism

Member: D-mannonate dehydratase, gene Swit_1693, UniProt A5V6Z0, EC 4.2.1.8
  D-mannonate = 2-dehydro-3-deoxy-D-gluconate + H2O [RHEA:20097] PMID:24697546
  Cofactors: Mg(2+)
  Function: Catalyzes the dehydration of D-mannonate. Has no detectable activity with a panel of 70 other acid sugars (in vitro).
Member: Uronate isomerase, gene uxaC (Swit_1887), UniProt A5V7I1, EC 5.3.1.12
  D-glucuronate = D-fructuronate [RHEA:13049]
  aldehydo-D-galacturonate = keto-D-tagaturonate [RHEA:27702]
  Evidence for the pathway: by sequence model
